Curated chemical-gene interactions, Comparative Toxicogenomics Database
Organism: Mus musculus

The compound results in decreased expression of mRNA:
- Ace (PMID 20096676)

The compound results in increased expression of mRNA:
- Ace (PMID 20096676)

Interactions in context:
- ACE2 protein affects the reaction [the compound inhibits the reaction [AGT protein results in increased expression of ACE mRNA]] (PMID 33007385)
- ACE2 protein affects the reaction [the compound inhibits the reaction [AGT protein results in increased expression of ACE protein]] (PMID 33007385)
- [BDKRB1 protein affects the activity of ACE protein] which affects the hydrolysis of the compound (PMID 20096676)
- the compound affects the reaction [ACE2 protein affects the reaction [Silicon Dioxide results in increased expression of ACE mRNA]] (PMID 33007385)
- the compound affects the reaction [ACE protein affects the reaction [Silicon Dioxide results in decreased expression of ACE2 mRNA]] (PMID 33007385)
- the compound affects the reaction [ACE protein affects the reaction [Silicon Dioxide results in decreased expression of CDH1 protein]] (PMID 33007385)
- the compound affects the reaction [ACE protein affects the reaction [Silicon Dioxide results in increased expression of ACE mRNA]] (PMID 33007385, 33007385)
- the compound affects the reaction [ACE protein affects the reaction [Silicon Dioxide results in increased expression of ACE protein]] (PMID 33007385)
- the compound affects the reaction [ACE protein affects the reaction [Silicon Dioxide results in increased expression of ACTA2 protein]] (PMID 33007385)
- the compound affects the reaction [ACE protein affects the reaction [Silicon Dioxide results in increased expression of COL3A1 protein]] (PMID 33007385)
- the compound affects the reaction [ACE protein affects the reaction [Silicon Dioxide results in increased expression of VIM protein]] (PMID 33007385)
- the compound inhibits the reaction [AGT protein results in increased expression of ACE mRNA] (PMID 33007385)
- the compound inhibits the reaction [AGT protein results in increased expression of ACE protein] (PMID 33007385)
- the compound inhibits the reaction [Silicon Dioxide results in increased expression of ACE mRNA] (PMID 33007385)
- ACE2 protein affects the reaction [the compound inhibits the reaction [AGT protein results in decreased expression of ACE2 mRNA]] (PMID 33007385, 33007385)
- ACE2 protein affects the reaction [the compound inhibits the reaction [AGT protein results in decreased expression of ACE2 protein]] (PMID 33007385)
- ACE2 protein affects the reaction [the compound inhibits the reaction [AGT protein results in decreased expression of CDH1 protein]] (PMID 33007385)
- ACE2 protein affects the reaction [the compound inhibits the reaction [AGT protein results in decreased expression of MAS1 protein]] (PMID 33007385)
- ACE2 protein affects the reaction [the compound inhibits the reaction [AGT protein results in increased expression of AGT protein]] (PMID 33007385)
- ACE2 protein affects the reaction [the compound inhibits the reaction [AGT protein results in increased expression of AGTR1A protein]] (PMID 33007385)
- ACE2 protein affects the reaction [the compound inhibits the reaction [AGT protein results in increased expression of COL3A1 protein]] (PMID 33007385)
- the compound affects the reaction [ACE2 protein affects the reaction [AGT protein results in decreased abundance of angiotensin I (1-7)]] (PMID 33007385)
- the compound affects the reaction [ACE2 protein affects the reaction [Silicon Dioxide results in decreased expression of ACE2 mRNA]] (PMID 33007385, 33007385)
- the compound affects the reaction [ACE2 protein affects the reaction [Silicon Dioxide results in decreased expression of ACE2 protein]] (PMID 33007385)
- the compound affects the reaction [ACE2 protein affects the reaction [Silicon Dioxide results in increased expression of AGT protein]] (PMID 33007385)
- the compound inhibits the reaction [AGT protein results in decreased expression of ACE2 mRNA] (PMID 33007385)
- the compound inhibits the reaction [AGT protein results in decreased expression of ACE2 protein] (PMID 33007385)
- the compound inhibits the reaction [Silicon Dioxide results in decreased expression of ACE2 mRNA] (PMID 33007385)
- the compound inhibits the reaction [Silicon Dioxide results in decreased expression of ACE2 protein] (PMID 33007385)
- the compound inhibits the reaction [AGT protein results in increased expression of ACTA2 protein] (PMID 33007385)
- the compound inhibits the reaction [Silicon Dioxide results in increased expression of ACTA2 protein] (PMID 33007385)
- the compound inhibits the reaction [AGT protein results in decreased abundance of angiotensin I (1-7)] (PMID 33007385)
- the compound inhibits the reaction [AGT protein results in decreased expression of CDH1 protein] (PMID 33007385)
- the compound inhibits the reaction [AGT protein results in decreased expression of MAS1 protein] (PMID 33007385)
- the compound inhibits the reaction [AGT protein results in increased expression of AGT protein] (PMID 33007385)
- the compound inhibits the reaction [AGT protein results in increased expression of AGTR1A protein] (PMID 33007385)
- the compound inhibits the reaction [AGT protein results in increased expression of COL3A1 protein] (PMID 33007385)
- the compound inhibits the reaction [AGT protein results in increased expression of VIM protein] (PMID 33007385)
- the compound inhibits the reaction [Silicon Dioxide results in decreased expression of AGT protein alternative form] (PMID 33007385)
- the compound inhibits the reaction [Silicon Dioxide results in increased expression of AGT protein] (PMID 33007385)
- the compound inhibits the reaction [Silicon Dioxide results in increased expression of AGTR1 protein] (PMID 33007385)
- BDKRB1 protein affects the abundance of the compound (PMID 20096676)
- the compound inhibits the reaction [Silicon Dioxide results in decreased expression of CDH1 protein] (PMID 33007385)
- the compound inhibits the reaction [Silicon Dioxide results in increased expression of COL3A1 protein] (PMID 33007385)
- the compound inhibits the reaction [Silicon Dioxide results in decreased expression of MAS1 protein] (PMID 33007385)
- the compound inhibits the reaction [Silicon Dioxide results in increased expression of VIM protein] (PMID 33007385)

Effects on cell and tissue processes:
- ACE2 protein affects the reaction [the compound inhibits the reaction [AGT protein results in increased cellular metabolic process]], in Lung, Epithelial Cells, Cell Line (PMID 33007385)
- the compound inhibits the reaction [AGT protein results in increased cellular metabolic process], in Lung, Epithelial Cells, Cell Line (PMID 33007385)
- the compound inhibits the reaction [AGT protein results in increased epithelial to mesenchymal transition], in Lung, Epithelial Cells, Cell Line (PMID 33007385)
- the compound inhibits the reaction [Silicon Dioxide results in increased epithelial to mesenchymal transition], in Lung (PMID 33007385)

Compound: goralatide (MeSH C058504)
